Target: KLK2
Organism: Homo sapiens
Identifier: P20151
Protein name: Kallikrein-2

Regulation collected from pathway and interaction resources:
AR (Androgen receptor) activates KLK2 [HPRD, SPIKE, Wang; PMID 15542435, 1370633]
SERPINE1 (Plasminogen activator inhibitor 1) inhibits KLK2 [HPRD, Wang; PMID 10209959]
Signalling regulators without a cited paper, each activates KLK2: CARM1, KDM4C, NCOA2, SRC [Wang]
AR (Androgen receptor) induces transcription of KLK2 [DoRothEA-reviews, ExTRI, GEREDB, IntAct, RegNetwork, TFactS, TRED, TRRUST, DoRothEA confidence A; PMID 11532861, 1370633, 16020662, 16751804, 20103546, 20688158, 23884959, 7686046, 9241247]
CTNNB1 (Catenin beta-1) induces transcription of KLK2 [TFactS; PMID 12782598]
Binding partners, no direction known: SERPINA4 [HPRD, SPIKE; PMID 10991942, 16189514]; SERPINB6 [BioGRID, HPRD, SPIKE; PMID 11745444, 10463585, 16189514]

Intercellular roles and location: ecm, extracellular, intracellular, ligand, receptor, secreted